MNXR120559: reaction in the MetaNetX namespace

Reaction: 2-oxoglutarate + an N-3-fumaramoyl-(S)-2,3-diaminopropanoyl-[DdaD non-ribosomal peptide synthase] + O2 = CO2 + an N-3-(R,R)-epoxysuccinamoyl-(S)-2,3-diaminopropanoyl-[DdaD non-ribosomal peptide synthase] + succinate
Mass and charge balanced.
EC numbers: 1.14.11.M2

The same reaction in each source database:
- MetaCyc RXN-16989: an N-3-fumaramoyl-(S)-2,3-diaminopropanoyl-[DdaD non-ribosomal peptide synthase] + 2-oxoglutarate + dioxygen => an N-3-(R,R)-epoxysuccinamoyl-(S)-2,3-diaminopropanoyl-[DdaD non-ribosomal peptide synthase] + succinate + CO2
